Reactions and enzymes of one metabolic pathway
1. UDP-alpha-D-glucose + an N-acylsphingosine = UDP + a beta-D-glucosyl-N-acylsphingosine
   enzyme: ceramide glucosyltransferase (EC 2.4.1.80) [Homo sapiens UGCG; Mus musculus Ugcg]
   note: natural substrates, generic
   ids: KEGG R01497,R06275; MetaCyc CERAMIDE-GLUCOSYLTRANSFERASE-RXN,RXN-18272; BRENDA BR44252,BS378013
2. CMP-N-acetylneuraminate + beta-D-galactosyl-(1->4)-beta-D-glucosyl-(1<->1)-ceramide = CMP + alpha-N-acetylneuraminyl-(2->3)-beta-D-galactosyl-(1->4)-beta-D-glucosyl-(1<->1)-ceramide
   enzyme: lactosylceramide alpha-2,3-sialyltransferase (EC 2.4.3.9) [Homo sapiens ST3GAL5; Mus musculus St3gal5]
   note: natural substrates, generic
   ids: KEGG R03488,R05937; MetaCyc 2.4.99.9-RXN; BRENDA BR47567
3. CMP-N-acetylneuraminate + trisialoganglioside GT1b = CMP + ganglioside GQ1b
   enzyme: alpha-N-acetylneuraminate alpha-2,8-sialyltransferase (EC 2.4.3.8) [Homo sapiens ST8SIA1, ST8SIA3; Mus musculus St8sia1, St8sia3]
   note: natural substrates
   ids: MetaCyc RXN-18281; BRENDA BS356225,BS461569
4. CMP-N-acetylneuraminate + ganglioside GM3 = CMP + ganglioside GD3
   enzyme: beta-D-galactosyl-(1->3)-N-acetyl-beta-D-galactosaminide alpha-2,3-sialyltransferase (EC 2.4.3.2) [Homo sapiens ST3GAL1, ST3GAL2, ST3GAL4; Mus musculus St3gal1, St3gal2, St3gal4]; alpha-N-acetylneuraminate alpha-2,8-sialyltransferase (EC 2.4.3.8) [Homo sapiens ST8SIA1, ST8SIA3; Mus musculus St8sia1, St8sia3]
   note: natural substrates
   ids: KEGG R04583,R05940; MetaCyc RXN-18275; BRENDA BS434634,BS461568
5. CMP-N-acetylneuraminate + a ganglioside GD1a = a ganglioside GT1a + CMP + H+
   enzyme: alpha-N-acetylneuraminate alpha-2,8-sialyltransferase (EC 2.4.3.8) [Homo sapiens ST8SIA1, ST8SIA3; Mus musculus St8sia1, St8sia3]
   note: natural substrates
   ids: MetaCyc RXN-18280; BRENDA BS461566
6. CMP-N-acetylneuraminate + a ganglioside GD3 = a ganglioside GT3 + CMP + H+
   enzyme: alpha-N-acetylneuraminate alpha-2,8-sialyltransferase (EC 2.4.3.8) [Homo sapiens ST8SIA1, ST8SIA3; Mus musculus St8sia1, St8sia3]
   note: natural substrates
   ids: MetaCyc RXN-18285; BRENDA BS461567,BS461571
7. UDP-alpha-D-galactose + beta-D-glucosyl-(1<->1)-ceramide = UDP + beta-D-galactosyl-(1->4)-beta-D-glucosyl-(1<->1)-ceramide
   enzyme: glucosylceramide beta-1,4-galactosyltransferase (EC 2.4.1.274) [Homo sapiens B4GALT5, B4GALT6; Mus musculus B4galt5, B4galt6]
   note: natural substrates, generic
   ids: KEGG R03354,R06276; MetaCyc RXN-12119; BRENDA BR49761
8. UDP-alpha-D-galactose + ganglioside GD2 = ganglioside GD1b + UDP + H+
   enzyme: ganglioside galactosyltransferase (EC 2.4.1.62) [Homo sapiens B3GALT4; Mus musculus B3galt4]
   note: natural substrates
   ids: MetaCyc RXN-18278
9. UDP-alpha-D-galactose + ganglioside GT2 = ganglioside GT1c + UDP + H+
   enzyme: ganglioside galactosyltransferase (EC 2.4.1.62) [Homo sapiens B3GALT4; Mus musculus B3galt4]
   note: natural substrates
   ids: MetaCyc RXN-18295
10. UDP-galactose + N-acetyl-D-galactosaminyl-(N-acetylneuraminyl)-D-galactosyl-1,4-beta-D-glucosyl-N-acylsphingosine = UDP + D-galactosyl-1,3-beta-N-acetyl-D-galactosaminyl-(N-acetylneuraminyl)-D-galactosyl-D-glucosyl-N-acylsphingosine
   enzyme: N-acetylgalactosaminide beta-1,3-galactosyltransferase (EC 2.4.1.122) [Homo sapiens C1GALT1; Mus musculus C1galt1]; ganglioside galactosyltransferase (EC 2.4.1.62) [Homo sapiens B3GALT4; Mus musculus B3galt4]
   note: natural substrates
   ids: KEGG R04631,R05941; MetaCyc GANGLIOSIDE-GALACTOSYLTRANSFERASE-RXN; BRENDA BS322863
11. UDP-galactose + asialo-GM2 = UDP + asialo-GM1
   enzyme: ganglioside galactosyltransferase (EC 2.4.1.62) [Homo sapiens B3GALT4; Mus musculus B3galt4]
   note: natural substrates
   ids: MetaCyc RXN-18270; BRENDA BS322864
12. UDP-N-acetyl-D-galactosamine + (N-acetylneuraminyl)-D-galactosyl-D-glucosylceramide = UDP + N-acetyl-D-galactosaminyl-(N-acetylneuraminyl)-D-galactosyl-D-glucosylceramide
   enzyme: (N-acetylneuraminyl)-galactosylglucosylceramide N-acetylgalactosaminyltransferase (EC 2.4.1.92) [Homo sapiens B4GALNT1; Mus musculus B4galnt1]
   note: natural substrates
   ids: KEGG R04584,R05939; MetaCyc 2.4.1.92-RXN; BRENDA BS323116
13. CMP-N-acetyl-beta-neuraminate + ganglioside GM1a = CMP + ganglioside GD1a
   enzyme: beta-D-galactosyl-(1->3)-N-acetyl-beta-D-galactosaminide alpha-2,3-sialyltransferase (EC 2.4.3.2) [Homo sapiens ST3GAL1, ST3GAL2, ST3GAL4; Mus musculus St3gal1, St3gal2, St3gal4]
   note: natural substrates
   ids: KEGG R04648,R05942; MetaCyc 2.4.99.2-RXN; BRENDA BS354586
14. CMP-N-acetyl-beta-neuraminate + ganglioside GA1 = CMP + ganglioside GM1b
   enzyme: beta-D-galactosyl-(1->3)-N-acetyl-beta-D-galactosaminide alpha-2,3-sialyltransferase (EC 2.4.3.2) [Homo sapiens ST3GAL1, ST3GAL2, ST3GAL4; Mus musculus St3gal1, St3gal2, St3gal4]; beta-galactoside alpha-2,3-sialyltransferase (EC 2.4.3.4) [Homo sapiens ST3GAL1, ST3GAL2, ST3GAL4; Mus musculus St3gal1, St3gal2, St3gal4]
   note: natural substrates
   ids: MetaCyc RXN-18287; BRENDA BS354588
15. CMP-N-acetyl-beta-neuraminate + ganglioside GD1b = CMP + ganglioside GT1b
   enzyme: beta-D-galactosyl-(1->3)-N-acetyl-beta-D-galactosaminide alpha-2,3-sialyltransferase (EC 2.4.3.2) [Homo sapiens ST3GAL1, ST3GAL2, ST3GAL4; Mus musculus St3gal1, St3gal2, St3gal4]
   note: natural substrates
   ids: MetaCyc RXN-18279; BRENDA BS354589
16. CMP-N-acetyl-beta-neuraminate + lactosylceramide = N-acetyl-alpha-neuraminyl-(2rarr6)-beta-galactosyl-(1rarr4)-beta-D-glucosyl-(1harr1)-ceramide + CMP + H+
   enzyme: beta-galactoside alpha-(2,6)-sialyltransferase (EC 2.4.3.1) [Homo sapiens ST6GAL1, ST6GAL2; Mus musculus St6gal1, St6gal2]
   note: natural substrates, generic
   ids: MetaCyc 2.4.99.11-RXN
17. CMP-N-acetyl-beta-neuraminate + ganglioside GM1b = ganglioside GD1c + CMP + H+
   enzyme: alpha-N-acetylneuraminate alpha-2,8-sialyltransferase (EC 2.4.3.8) [Homo sapiens ST8SIA1, ST8SIA3; Mus musculus St8sia1, St8sia3]
   note: natural substrates
   ids: MetaCyc RXN-18286
18. CMP-N-acetyl-beta-neuraminate + ganglioside GT1c = ganglioside GQ1c + CMP + H+
   enzyme: beta-D-galactosyl-(1->3)-N-acetyl-beta-D-galactosaminide alpha-2,3-sialyltransferase (EC 2.4.3.2) [Homo sapiens ST3GAL1, ST3GAL2, ST3GAL4; Mus musculus St3gal1, St3gal2, St3gal4]
   note: natural substrates
   ids: MetaCyc RXN-18296
19. CMP-N-acetyl-beta-neuraminate + ganglioside GQ1c = ganglioside GP1c + CMP + H+
   enzyme: alpha-N-acetylneuraminate alpha-2,8-sialyltransferase (EC 2.4.3.8) [Homo sapiens ST8SIA1, ST8SIA3; Mus musculus St8sia1, St8sia3]
   note: natural substrates
   ids: MetaCyc RXN-18297
20. UDP-N-acetyl-alpha-D-galactosamine + ganglioside GD3 = UDP + ganglioside GD2
   enzyme: (N-acetylneuraminyl)-galactosylglucosylceramide N-acetylgalactosaminyltransferase (EC 2.4.1.92) [Homo sapiens B4GALNT1; Mus musculus B4galnt1]
   note: natural substrates
   ids: MetaCyc RXN-18274; BRENDA BS443952
21. UDP-N-acetyl-alpha-D-galactosamine + lactosylceramide = ganglioside GA2 + H+ + UDP
   enzyme: (N-acetylneuraminyl)-galactosylglucosylceramide N-acetylgalactosaminyltransferase (EC 2.4.1.92) [Homo sapiens B4GALNT1; Mus musculus B4galnt1]
   note: natural substrates, generic
   ids: MetaCyc RXN-18271
22. UDP-N-acetyl-alpha-D-galactosamine + ganglioside GT3 = ganglioside GT2 + H+ + UDP
   enzyme: (N-acetylneuraminyl)-galactosylglucosylceramide N-acetylgalactosaminyltransferase (EC 2.4.1.92) [Homo sapiens B4GALNT1; Mus musculus B4galnt1]
   note: natural substrates
   ids: MetaCyc RXN-18294
Gene names in square brackets are Swiss-Prot proteins with that EC number.

Pathway: ganglio-series glycosphingolipids biosynthesis (MetaCyc pathway; reactions matched in BKMS-react)